Acetylayed SL1:PhosUBF-1:rDNA promoter (Acetylayed SL1:PhosUBF-1:rDNA promoter [nucleoplasm])
Signalling relations curated in SPIKE. Organism: Homo sapiens.
Generated from Reactome Acetylayed_SL1_PhosUBF_1_rDNA_promoter__nucleoplasm_1

- Complex with members: SL1, UBTF